Ortholog: angiotensinogen
KEGG ortholog K09821
Symbol: AGT, SERPINA8

[Pathways]
- Phospholipase D signaling pathway (map04072)
- Neuroactive ligand-receptor interaction (map04080)
- Hormone signaling (map04081)
- Adrenergic signaling in cardiomyocytes (map04261)
- Vascular smooth muscle contraction (map04270)
- Renin-angiotensin system (map04614)
- Renin secretion (map04924)
- Aldosterone synthesis and secretion (map04925)
- Cortisol synthesis and secretion (map04927)
- Insulin resistance (map04931)
- AGE-RAGE signaling pathway in diabetic complications (map04933)
- Cushing syndrome (map04934)
- Pathways in cancer (map05200)
- Hypertrophic cardiomyopathy (map05410)
- Dilated cardiomyopathy (map05414)
- Diabetic cardiomyopathy (map05415)

[Diseases]
- Renal tubular dysgenesis (H00575)
- High blood pressure (H01633)

[Functional classification]
- KEGG Orthology (KO) > Brite Hierarchies > Protein families: metabolism > Peptidases and inhibitors
- KEGG Orthology (KO) > Brite Hierarchies > Protein families: signaling and cellular processes > Cytokines and neuropeptides
- Peptidases and inhibitors > Peptidase inhibitors > Family I4: serpin family
- Cytokines and neuropeptides > Neuropeptides > GPCR binding

[Genes in model organisms]
- Homo sapiens (human): AGT
- Mus musculus (house mouse): Agt
- Rattus norvegicus (rat): Agt
- Danio rerio (zebrafish): agt

[Cross-references]
- GO: 0004867 0031702 0031703

[References]
- Corvol P and Jeunemaitre X. Molecular genetics of human hypertension: role of angiotensinogen. Endocr Rev 18:662-77 (1997) PMID:9331547
- Kunapuli SP et al. Tissue specific hormonal regulation of the rat angiotensinogen gene expression. Arch Biochem Biophys 254:642-6 (1987) PMID:3579322
